Regulator: CoV2 spike protein-NRP1
Type: complex
Organism: Homo sapiens
Identifier: SIGNOR-C267
Members: NRP1, S

Targets:
1. CoV2 spike protein-NRP1 (complex) up-regulates Receptor_mediated_ endocytosis (phenotype). PMID 33082293